Possible Mus musculus genes, matched automatically to the figure's text: Asns, di, Ldha

Caption: A. The Warburg effect sustains metabolic needs of PDAC proliferative cells; B. The PKM2 tyrosine kinase enhances transcriptional activity of several factors such as hypoxia-inducible factor HIF1-α, inducing the Warburg effect through a positive feedback loop; C. the hexosamine biosynthetic pathway uses glucose and glutamine influx for protein O-GlcNAc glycosylation and its inhibition induces an unfolded-protein response-dependent cell death; D. PDAC-specific glutamine metabolism: glutamine-derived aspartate is converted into oxaloacetate, then into malate, and finally into pyruvate, resulting in an increased NADPH/NADP+ ratio that provides the reducing power to maintain reduced glutathione pools; E. glutamine is a nitrogen donor for amino acid and nucleotide biosynthesis; F. ASNase may be a promising therapy since a majority of PDAC express no or low ASNS; G. macropinocytosis and autophagy support the metabolic needs of PDAC cells; H. PDAC overexpresses enzymes involved in fatty acid synthesis. Glc : glucose; Gln: glutamine; Glu : glutamate; Asn : asparagine; ASNase : asparaginase; ASNS : asparagine synthetase; GSH : glutathion; LDH-A : lactate dehydrogenase-A; ME : malic enzyme; NADP : nicotinamide adenine dinucleotide phosphate; OXPHOS : oxidative phosphorylation; PKM : pyruvate kinase muscle-isozyme.
Paper: Targeting cancer cell metabolism in pancreatic adenocarcinoma. Romain Cohen, et al. Oncotarget. 2015 Jul 10;6(19):16832-16847. PMC4627277, F1
Pathway figure: Targeting cancer cell metabolism in pancreatic adenocarcinoma
